anandamide degradation

Source: MetaCyc pathway diagram

Identifier: PWY6666-1

Processes:
1. anandamide + H2O => ethanolamine + arachidonate
   catalysed by: fatty acid amide hydrolase [membrane] (inhibited by linoleoyl ethanolamide [membrane], 19-hydroxy-1,1,1-trifluoro-10(Z)-nonadecen-2-one [membrane])
